Pathway figure: A partial sphingolipid metabolic pathway with structures of selected species and numerically designated enzymatic reactions
Paper: SPHINGOLIPIDOMICS: METHODS FOR THE COMPREHENSIVE ANALYSIS OF SPHINGOLIPIDS. Christopher A. Haynes, et al. J Chromatogr B Analyt Technol Biomed Life Sci. ;877(26):2696-2708. PMC2765038, F1

Caption: A partial sphingolipid metabolic pathway with structures of selected species and numerically designated enzymatic reactions. The methylene subscript -(CH2)x- of long-chain sphingoid bases is often 13 yielding a 1, 3-dihydroxy, 18 carbon linear alkyl chain containing no sites of unsaturation (d18:0), but can range from 9 (d14:0) to greater than 17 (d22:0). The methylene subscript -(CH2)y- of the fatty acid acyl chain typically ranges from 11 (16 carbons total) to greater than 25 (30 carbons total). Enzymes of sphingolipid biosynthesis and degradation (blue and red, respectively) correspond to serine palmitoyltransferase – 1, 3-ketosphinganine reductase – 2, dihydroceramide synthases – 3, dihydroceramide desaturases – 4, sphingomyelin synthase – 5, glucosylceramide synthase - 6, ceramide kinase – 7, galactosylceramide transferase – 8, sialotransferase – 9, sialidase – 10, galactosidase – 11, sphingomyelinases (C-type) – 12, ceramidases – 13, β-glucoceramidase – 14, ceramide-1-phosphate phosphatase (putative) – 15, sphingosine/sphinganine kinases – 16, sphingosine/sphinganine-1-phosphate phosphatase – 17, sphinganine/sphingosine-1-phosphate lyase – 18, and dihydroceramide-4-hydroxylase – 19.
